Type: phenotype
Organism: Homo sapiens

Curated causal relations that act on it:
ASTN1 (Astrotactin-1) up-regulates [this phenotype] (indirect).
  Evidence (PMID 28506896; Homo sapiens, brain): The role of astrotactin and Brinp proteins has been partially characterized, with ASTN1 and ASTN2 demonstrated to facilitate glial-guided neuronal migration during brain development

ASTN2 (Astrotactin-2) up-regulates [this phenotype] (indirect).
  Evidence (PMID 28506896; Homo sapiens, brain): The role of astrotactin and Brinp proteins has been partially characterized, with ASTN1 and ASTN2 demonstrated to facilitate glial-guided neuronal migration during brain development

AUTS2 (Autism susceptibility gene 2 protein) up-regulates [this phenotype] (indirect).
  Evidence (PMID 28505103; Homo sapiens): Cytoplasmic AUTS2 regulates actin cytoskeleton to control neuronal migration and neurite extension, while nuclear AUTS2 controls transcription of various genes as a component of the polycomb complex 1 (PRC1).

Microtubule_polimerization (phenotype) up-regulates [this phenotype] (indirect).
  Evidence (PMID 28347630; Homo sapiens): Microtubules are essential for the generation, migration and differentiation of neurons. Within dendrites microtubules have also been implicated in the formation and plasticity of spines. For instance, the treatment of hippocampal neurons with low doses of the microtubule destabilizing drug Nocodazole impairs BDNF induced dendritic spine formation

PAFAH1B1 (Platelet-activating factor acetylhydrolase IB subunit beta) up-regulates [this phenotype] (indirect).
  Evidence (PMID 20133715; Homo sapiens): The type I lissencephaly gene product LIS1, a key regulator of cytoplasmic dynein, is critical for cell proliferation, survival, and neuronal migration.

TUBA1A (Tubulin alpha-1A chain) up-regulates [this phenotype] (indirect).
  Evidence (PMID 19185337; Homo sapiens, HEK-293 cell): We show here that Elongator regulates corticogenesis because an acute disruption of its activity in dorsal progenitors results in radial migration delays and defective terminal branching of projection neurons that come with a reduction in α-tubulin acetylation. Importantly, this complex interacts with the microtubule cytoskeleton, where Elp3 may directly acetylate α-tubulin, a posttranslational modification known to regulate the intracellular trafficking that is critical for cell shape remodeling during migration and terminal branching.

TUBA1B (Tubulin alpha-1B chain) up-regulates [this phenotype] (indirect).
  Evidence (PMID 19185337; Homo sapiens, HEK-293 cell): We show here that Elongator regulates corticogenesis because an acute disruption of its activity in dorsal progenitors results in radial migration delays and defective terminal branching of projection neurons that come with a reduction in α-tubulin acetylation. Importantly, this complex interacts with the microtubule cytoskeleton, where Elp3 may directly acetylate α-tubulin, a posttranslational modification known to regulate the intracellular trafficking that is critical for cell shape remodeling during migration and terminal branching.

TUBA1C (Tubulin alpha-1C chain) up-regulates [this phenotype] (indirect).
  Evidence (PMID 19185337; Homo sapiens, HEK-293 cell): We show here that Elongator regulates corticogenesis because an acute disruption of its activity in dorsal progenitors results in radial migration delays and defective terminal branching of projection neurons that come with a reduction in α-tubulin acetylation. Importantly, this complex interacts with the microtubule cytoskeleton, where Elp3 may directly acetylate α-tubulin, a posttranslational modification known to regulate the intracellular trafficking that is critical for cell shape remodeling during migration and terminal branching.

TUBA3C (Tubulin alpha-3C chain) up-regulates [this phenotype] (indirect).
  Evidence (PMID 19185337; Homo sapiens, HEK-293 cell): We show here that Elongator regulates corticogenesis because an acute disruption of its activity in dorsal progenitors results in radial migration delays and defective terminal branching of projection neurons that come with a reduction in α-tubulin acetylation. Importantly, this complex interacts with the microtubule cytoskeleton, where Elp3 may directly acetylate α-tubulin, a posttranslational modification known to regulate the intracellular trafficking that is critical for cell shape remodeling during migration and terminal branching.

TUBA3D (Tubulin alpha-3D chain) up-regulates [this phenotype] (indirect).
  Evidence (PMID 19185337; Homo sapiens, HEK-293 cell): We show here that Elongator regulates corticogenesis because an acute disruption of its activity in dorsal progenitors results in radial migration delays and defective terminal branching of projection neurons that come with a reduction in α-tubulin acetylation. Importantly, this complex interacts with the microtubule cytoskeleton, where Elp3 may directly acetylate α-tubulin, a posttranslational modification known to regulate the intracellular trafficking that is critical for cell shape remodeling during migration and terminal branching.

TUBA3E (Tubulin alpha-3E chain) up-regulates [this phenotype] (indirect).
  Evidence (PMID 19185337; Homo sapiens, HEK-293 cell): We show here that Elongator regulates corticogenesis because an acute disruption of its activity in dorsal progenitors results in radial migration delays and defective terminal branching of projection neurons that come with a reduction in α-tubulin acetylation. Importantly, this complex interacts with the microtubule cytoskeleton, where Elp3 may directly acetylate α-tubulin, a posttranslational modification known to regulate the intracellular trafficking that is critical for cell shape remodeling during migration and terminal branching.

TUBA4A (Tubulin alpha-4A chain) up-regulates [this phenotype] (indirect).
  Evidence (PMID 19185337; Homo sapiens, HEK-293 cell): We show here that Elongator regulates corticogenesis because an acute disruption of its activity in dorsal progenitors results in radial migration delays and defective terminal branching of projection neurons that come with a reduction in α-tubulin acetylation. Importantly, this complex interacts with the microtubule cytoskeleton, where Elp3 may directly acetylate α-tubulin, a posttranslational modification known to regulate the intracellular trafficking that is critical for cell shape remodeling during migration and terminal branching.

TUBA8 (Tubulin alpha-8 chain) up-regulates [this phenotype] (indirect).
  Evidence (PMID 19185337; Homo sapiens, HEK-293 cell): We show here that Elongator regulates corticogenesis because an acute disruption of its activity in dorsal progenitors results in radial migration delays and defective terminal branching of projection neurons that come with a reduction in α-tubulin acetylation. Importantly, this complex interacts with the microtubule cytoskeleton, where Elp3 may directly acetylate α-tubulin, a posttranslational modification known to regulate the intracellular trafficking that is critical for cell shape remodeling during migration and terminal branching.

Regulated entity: Neuron_migration
Identifier: SIGNOR-PH67